Caption: The box with dotted border indicates the p-cymene peripheral pathway, which converts p-cymene into 2,3-dihydroxy-p-cumate. The substrate is p-cymene and the products are p-cumic alcohol, p-cumic aldehyde, p-cumate, 2,3-dihydroxy-2,3dihydro-p-cumate and 2,3-dihydroxy-p-cumate. The enzymes are CymA (p-cymene monooxygenase), CymB (p-cumic alcohol dehydrogenase) CymC (p-cumic aldehyde dehydrogenase), CmtA (p-cumate dioxygenase) and CmtB (2,3-dihydroxy-2,3-dihydro-p-cumate dehydrogenase). The reactions of the 2,3-dihydroxy-p-cumate central pathway are presented in a box with continuous border. The substrate is 2,3-dihydroxy-p-cumate and the final products are isobutyrate, pyruvate and acetyl-CoA. The enzymes are CmtC (2,3-dihydroxy-p-cumate-3,4-dioxygenase), CmtD (2-hydroxy-3-carboxy-6-oxo-7-methylocta-2,4-dienoate decarboxylase), CmtE (2-hydroxy-6-oxo-7-methylocta-2,4-dienoate hydrolase), CmtF (2-hydroxypenta-2,4-dienoate hydratase), CmtG (4-hydroxy-2-pentanoate aldolase) and CmtH (acetaldehyde dehydrogenase).
Paper: p-Cymene Promotes Its Catabolism through the p-Cymene and the p-Cumate Pathways, Activates a Stress Response and Reduces the Biofilm Formation in Burkholderia xenovorans LB400. Loreine Agulló, et al. PLoS One. 2017;12(1):e0169544. PMC5224996, F2
Pathway figure: p-Cymene Promotes Its Catabolism through the p-Cymene and the p-Cumate Pathways, Activates a Stress Response and Reduces the Biofilm Formation in Burkholderia xenovorans LB400
